Kinetic measurements of one enzymatic reaction
uncultured rumen bacterium: linoleate isomerase (EC 5.2.1.5). Source: Enzymatic Study of Linoleic and Alpha-Linolenic Acids Biohydrogenation by Chloramphenicol-Treated Mixed Rumen Bacterial Species (PMID 30018607).
  - forward direction; rate law Michaelis-Menten; 39 °C; Vmax 1.667e-07 M s^-1, Km(Linoleate) 0.002 M, concentration(Linoleate) 0.0625 to 0.5 mg/ml

Reaction: Linoleate <-> 9-cis,11-trans-Octadecadienoate (SABIO-RK)